Prosolanapyrone III
KEGG compound C19934
Also called: 4-Methoxy-2-oxo-6-(1E,7E,9E)-undeca-1,7,9-trien-1-yl-2H-pyran-3-carboxaldehyde

Properties
- Formula: C18H22O4
- Exact mass: 302.1518
- Mol weight: 302.36

Reactions
- Prosolanapyrone II + Oxygen <=> Prosolanapyrone III + Hydrogen peroxide (R09807, EC 1.1.3.42)
- Prosolanapyrone III <=> (-)-Solanapyrone A (R09918, EC 5.5.1.20)

Cross-references
- PubChem: 135626400
